PRR2 (SGD:S000002373)
Organism: Saccharomyces cerevisiae S288C
Type: Gene Ontology causal activity model

Annotated activities:
- PRR2 acts in negative regulation of transcription by RNA polymerase II [genetic interaction: PMID 11337509]
- PRR2 acts in negative regulation of conjugation with cellular fusion [genetic interaction: PMID 11337509]
- PRR2 has protein kinase activity [high throughput direct assay: PMID 16319894]
Other statements:
- PRR2 has no recorded location [no data found: GO_REF:0000015]